Arsenic (part 15 of 41)
Homo sapiens, Comparative Toxicogenomics Database, MeSH D001151

- [sodium arsenate results in increased abundance of Arsenic] which results in decreased expression of GGCT mRNA (PMID 32525701)
- [sodium arsenite results in increased abundance of Arsenic] which results in increased expression of GGCX mRNA (PMID 39836092)
- [sodium arsenite results in increased abundance of Arsenic] which results in decreased expression of GGPS1 mRNA (PMID 39836092)
- GGT1 mRNA results in decreased susceptibility to Arsenic (PMID 17976673)
- [sodium arsenate results in increased abundance of Arsenic] which results in decreased expression of GGT6 mRNA (PMID 32525701)
- [[sodium arsenite results in increased abundance of Arsenic] co-treated with [manganese chloride results in increased abundance of Manganese]] results in increased expression of GHITM mRNA (PMID 39836092)
- [sodium arsenite results in increased abundance of Arsenic] which results in increased expression of GHITM mRNA (PMID 39836092)
- [[sodium arsenite results in increased abundance of Arsenic] co-treated with [manganese chloride results in increased abundance of Manganese]] results in decreased expression of GID8 mRNA (PMID 39836092)
- [sodium arsenite results in increased abundance of Arsenic] which results in decreased expression of GIT1 mRNA (PMID 39836092)
- [sodium arsenate results in increased abundance of Arsenic] which results in decreased expression of GJB6 mRNA (PMID 32525701)
- [[sodium arsenite results in increased abundance of Arsenic] co-treated with [manganese chloride results in increased abundance of Manganese]] results in increased expression of GLA mRNA (PMID 39836092)
- [sodium arsenite results in increased abundance of Arsenic] which results in increased expression of GLA mRNA (PMID 39836092)
- [sodium arsenite results in increased abundance of Arsenic] which results in increased expression of GLI2 mRNA (PMID 39836092)
- [Arsenic co-treated with Iron] results in decreased expression of GLI3 mRNA (PMID 31739468)
- [[sodium arsenite results in increased abundance of Arsenic] co-treated with [manganese chloride results in increased abundance of Manganese]] results in decreased expression of GLI3 mRNA (PMID 39836092)
- [sodium arsenite results in increased abundance of Arsenic] which results in decreased expression of GLI3 mRNA (PMID 39836092)
- [[sodium arsenite results in increased abundance of Arsenic] co-treated with [manganese chloride results in increased abundance of Manganese]] results in increased expression of GLIPR1 mRNA (PMID 39836092)
- [sodium arsenite results in increased abundance of Arsenic] which results in increased expression of GLIPR1 mRNA (PMID 39836092)
- [[sodium arsenite results in increased abundance of Arsenic] co-treated with [manganese chloride results in increased abundance of Manganese]] results in decreased expression of GLIPR2 mRNA (PMID 39836092)
- [sodium arsenite results in increased abundance of Arsenic] which results in decreased expression of GLIPR2 mRNA (PMID 39836092)
- [sodium arsenite results in increased abundance of Arsenic] which results in increased expression of GLIS2 mRNA (PMID 39836092)
- [sodium arsenite results in increased abundance of Arsenic] which results in increased expression of GLS mRNA (PMID 39836092)
- [[sodium arsenite results in increased abundance of Arsenic] co-treated with [manganese chloride results in increased abundance of Manganese]] results in decreased expression of GLT8D1 mRNA (PMID 39836092)
- [sodium arsenite results in increased abundance of Arsenic] which results in decreased expression of GLT8D1 mRNA (PMID 39836092)
- [[sodium arsenite results in increased abundance of Arsenic] co-treated with [manganese chloride results in increased abundance of Manganese]] results in increased expression of GLUD2 mRNA (PMID 39836092)
- [sodium arsenite results in increased abundance of Arsenic] which results in increased expression of GLUD2 mRNA (PMID 39836092)
- [sodium arsenite results in increased abundance of Arsenic] which results in increased expression of GLUL mRNA (PMID 39836092)
- [sodium arsenite results in increased abundance of Arsenic] which results in increased expression of GLYR1 mRNA (PMID 39836092)
- [sodium arsenate results in increased abundance of Arsenic] which results in decreased expression of GM2A mRNA (PMID 32525701)
- [[sodium arsenite results in increased abundance of Arsenic] co-treated with [manganese chloride results in increased abundance of Manganese]] results in decreased expression of GMEB1 mRNA (PMID 39836092)
- [sodium arsenite results in increased abundance of Arsenic] which results in decreased expression of GMEB1 mRNA (PMID 39836092)
- [[sodium arsenite results in increased abundance of Arsenic] co-treated with [manganese chloride results in increased abundance of Manganese]] results in increased expression of GMPPA mRNA (PMID 39836092)
- [sodium arsenite results in increased abundance of Arsenic] which results in increased expression of GMPPA mRNA (PMID 39836092)
- [sodium arsenite results in increased abundance of Arsenic] which results in increased expression of GNA11 mRNA (PMID 39836092)
- [[sodium arsenite results in increased abundance of Arsenic] co-treated with [manganese chloride results in increased abundance of Manganese]] results in decreased expression of GNAZ mRNA (PMID 39836092)
- [sodium arsenite results in increased abundance of Arsenic] which results in decreased expression of GNAZ mRNA (PMID 39836092)
- [sodium arsenite results in increased abundance of Arsenic] which results in increased expression of GNB5 mRNA (PMID 39836092)
- [sodium arsenite results in increased abundance of Arsenic] which results in increased expression of GNG12 mRNA (PMID 39836092)
- [[sodium arsenite results in increased abundance of Arsenic] co-treated with [manganese chloride results in increased abundance of Manganese]] results in decreased expression of GNG7 mRNA (PMID 39836092)
- [[sodium arsenite results in increased abundance of Arsenic] co-treated with [manganese chloride results in increased abundance of Manganese]] results in increased expression of GNL2 mRNA (PMID 39836092)
- [sodium arsenite results in increased abundance of Arsenic] which results in increased expression of GNL2 mRNA (PMID 39836092)
- [[sodium arsenite results in increased abundance of Arsenic] co-treated with [manganese chloride results in increased abundance of Manganese]] results in increased expression of GNL3L mRNA (PMID 39836092)
- [sodium arsenite results in increased abundance of Arsenic] which results in increased expression of GNL3L mRNA (PMID 39836092)
- [sodium arsenate results in increased abundance of Arsenic] which results in increased expression of GNPDA1 mRNA (PMID 32525701)
- [[sodium arsenite results in increased abundance of Arsenic] co-treated with [manganese chloride results in increased abundance of Manganese]] results in increased expression of GNPDA2 mRNA (PMID 39836092)
- [sodium arsenite results in increased abundance of Arsenic] which results in increased expression of GNPDA2 mRNA (PMID 39836092)
- [[sodium arsenite results in increased abundance of Arsenic] co-treated with [manganese chloride results in increased abundance of Manganese]] results in increased expression of GOLGA4 mRNA (PMID 39836092)
- [sodium arsenite results in increased abundance of Arsenic] which results in increased expression of GOLGA4 mRNA (PMID 39836092)
- [sodium arsenite results in increased abundance of Arsenic] which results in decreased expression of GOLGA6L3P mRNA (PMID 39836092)
- [sodium arsenite results in increased abundance of Arsenic] which results in decreased expression of GOLGA8B mRNA (PMID 39836092)
- [sodium arsenate results in increased abundance of Arsenic] which results in increased expression of GOLGA8K mRNA (PMID 32525701)
- [[sodium arsenite results in increased abundance of Arsenic] co-treated with [manganese chloride results in increased abundance of Manganese]] results in decreased expression of GOLGB1 mRNA (PMID 39836092)
- [sodium arsenite results in increased abundance of Arsenic] which results in increased expression of GOLT1B mRNA (PMID 39836092)
- [Arsenic results in increased abundance of Cacodylic Acid] which affects the secretion of GOT1 protein (PMID 36754906)
- [Arsenic results in increased abundance of Cacodylic Acid] which affects the expression of GP1BB mRNA (PMID 28793237)
- [sodium arsenite results in increased abundance of Arsenic] which results in decreased expression of GPAT4 mRNA (PMID 39836092)
- [sodium arsenite results in increased abundance of Arsenic] which results in increased expression of GPATCH1 mRNA (PMID 39836092)
- [sodium arsenite results in increased abundance of Arsenic] which results in increased expression of GPATCH2L mRNA (PMID 39836092)
- [[sodium arsenite results in increased abundance of Arsenic] co-treated with [manganese chloride results in increased abundance of Manganese]] results in increased expression of GPATCH4 mRNA (PMID 39836092)
- [sodium arsenite results in increased abundance of Arsenic] which results in increased expression of GPATCH4 mRNA (PMID 39836092)
- [[sodium arsenite results in increased abundance of Arsenic] co-treated with [manganese chloride results in increased abundance of Manganese]] results in increased expression of GPC1 mRNA (PMID 39836092)
- [sodium arsenite results in increased abundance of Arsenic] which results in increased expression of GPC1 mRNA (PMID 39836092)
- [sodium arsenate results in increased abundance of Arsenic] which results in decreased expression of GPC4 mRNA (PMID 32525701)
- [sodium arsenite results in increased abundance of Arsenic] which results in increased expression of GPC6 mRNA (PMID 39836092)
- [[sodium arsenite results in increased abundance of Arsenic] co-treated with [manganese chloride results in increased abundance of Manganese]] results in decreased expression of GPCPD1 mRNA (PMID 39836092)
- [sodium arsenite results in increased abundance of Arsenic] which results in decreased expression of GPCPD1 mRNA (PMID 39836092)
- [sodium arsenate results in increased abundance of Arsenic] which results in decreased expression of GPD1L mRNA (PMID 32525701)
- [[sodium arsenite results in increased abundance of Arsenic] co-treated with [manganese chloride results in increased abundance of Manganese]] results in decreased expression of GPHN mRNA (PMID 39836092)
- [sodium arsenite results in increased abundance of Arsenic] which results in decreased expression of GPKOW mRNA (PMID 39836092)
- [[sodium arsenite results in increased abundance of Arsenic] co-treated with [manganese chloride results in increased abundance of Manganese]] results in increased expression of GPN2 mRNA (PMID 39836092)
- [sodium arsenite results in increased abundance of Arsenic] which results in increased expression of GPN2 mRNA (PMID 39836092)
- [sodium arsenite results in increased abundance of Arsenic] which results in increased expression of GPN3 mRNA (PMID 39836092)
- [sodium arsenate results in increased abundance of Arsenic] which results in decreased expression of GPNMB mRNA (PMID 32525701)
- [sodium arsenate results in increased abundance of Arsenic] which results in decreased expression of GPR15LG mRNA (PMID 32525701)
- [sodium arsenite results in increased abundance of Arsenic] which results in decreased expression of GPR161 mRNA (PMID 39836092)
- [[sodium arsenite results in increased abundance of Arsenic] co-treated with [manganese chloride results in increased abundance of Manganese]] results in increased expression of GPR176 mRNA (PMID 39836092)
- [sodium arsenite results in increased abundance of Arsenic] which results in increased expression of GPR176 mRNA (PMID 39836092)
- [sodium arsenite results in increased abundance of Arsenic] which results in increased expression of GPR89A mRNA (PMID 39836092)
- [sodium arsenite results in increased abundance of Arsenic] which results in increased expression of GPR89B mRNA (PMID 39836092)
- [[sodium arsenite results in increased abundance of Arsenic] co-treated with [manganese chloride results in increased abundance of Manganese]] results in increased expression of GPRC5B mRNA (PMID 39836092)
- [sodium arsenite results in increased abundance of Arsenic] which results in decreased expression of GPS2 mRNA (PMID 39836092)
- [Arsenic results in increased abundance of Cacodylic Acid] which affects the secretion of GPT protein (PMID 36754906)
- [Arsenic co-treated with Arsenic] results in increased expression of GPX1 mRNA (PMID 36861143)
- [Palmitic Acid co-treated with Arsenic] affects the expression of GPX1 mRNA (PMID 33736254)
- [[sodium arsenite results in increased abundance of Arsenic] co-treated with [manganese chloride results in increased abundance of Manganese]] results in decreased expression of GPX1 mRNA (PMID 39836092)
- [sodium arsenite results in increased abundance of Arsenic] which results in decreased expression of GPX1 mRNA (PMID 39836092)
- [Arsenic co-treated with Arsenic] results in increased expression of GPX2 mRNA (PMID 36861143)
- [sodium arsenate results in increased abundance of Arsenic] which results in increased expression of GPX2 mRNA (PMID 32525701)
- ferrostatin-1 inhibits the reaction [[sodium arsenite results in increased abundance of Arsenic] which results in decreased expression of GPX4 protein] (PMID 37879473)
- salvianolic acid A inhibits the reaction [[sodium arsenite results in increased abundance of Arsenic] which results in decreased expression of GPX4 protein] (PMID 37879473)
- [[sodium arsenite results in increased abundance of Arsenic] co-treated with [manganese chloride results in increased abundance of Manganese]] results in decreased expression of GPX4 mRNA (PMID 39836092)
- [sodium arsenite results in increased abundance of Arsenic] which results in decreased expression of GPX4 mRNA (PMID 39836092)
- [sodium arsenite results in increased abundance of Arsenic] which results in decreased expression of GPX4 protein (PMID 37879473)
- [[sodium arsenite results in increased abundance of Arsenic] co-treated with [manganese chloride results in increased abundance of Manganese]] results in increased expression of GPX8 mRNA (PMID 39836092)
- [sodium arsenite results in increased abundance of Arsenic] which results in increased expression of GPX8 mRNA (PMID 39836092)
- [[sodium arsenite results in increased abundance of Arsenic] co-treated with [manganese chloride results in increased abundance of Manganese]] results in decreased expression of GRAMD1C mRNA (PMID 39836092)
- [sodium arsenite results in increased abundance of Arsenic] which results in decreased expression of GRAMD2B mRNA (PMID 39836092)
- Arsenic inhibits the reaction [Estradiol results in increased expression of GREB1 mRNA] (PMID 33047385)
- [[sodium arsenite results in increased abundance of Arsenic] co-treated with [manganese chloride results in increased abundance of Manganese]] results in increased expression of GREM1 mRNA (PMID 39836092)
- [sodium arsenite results in increased abundance of Arsenic] which results in increased expression of GREM1 mRNA (PMID 39836092)
- [sodium arsenate results in increased abundance of Arsenic] which results in decreased expression of GRHL3 mRNA (PMID 32525701)
- [[sodium arsenite results in increased abundance of Arsenic] co-treated with [manganese chloride results in increased abundance of Manganese]] results in decreased expression of GRHPR mRNA (PMID 39836092)
- [sodium arsenite results in increased abundance of Arsenic] which results in decreased expression of GRHPR mRNA (PMID 39836092)
- [[sodium arsenite results in increased abundance of Arsenic] co-treated with [manganese chloride results in increased abundance of Manganese]] results in increased expression of GRINA mRNA (PMID 39836092)
- [sodium arsenite results in increased abundance of Arsenic] which results in increased expression of GRINA mRNA (PMID 39836092)
- [[sodium arsenite results in increased abundance of Arsenic] co-treated with [manganese chloride results in increased abundance of Manganese]] results in increased expression of GRIPAP1 mRNA (PMID 39836092)
- [sodium arsenite results in increased abundance of Arsenic] which results in increased expression of GRIPAP1 mRNA (PMID 39836092)
- [[sodium arsenite results in increased abundance of Arsenic] co-treated with [manganese chloride results in increased abundance of Manganese]] results in increased expression of GRK6 mRNA (PMID 39836092)
- [[sodium arsenite results in increased abundance of Arsenic] co-treated with [manganese chloride results in increased abundance of Manganese]] results in increased expression of GRPEL1 mRNA (PMID 39836092)
- [sodium arsenite results in increased abundance of Arsenic] which results in increased expression of GRPEL1 mRNA (PMID 39836092)
- [[sodium arsenite results in increased abundance of Arsenic] co-treated with [manganese chloride results in increased abundance of Manganese]] results in increased expression of GRWD1 mRNA (PMID 39836092)
- [sodium arsenite results in increased abundance of Arsenic] which results in increased expression of GRWD1 mRNA (PMID 39836092)
- [sodium arsenate results in increased abundance of Arsenic] which results in decreased expression of GSDMA mRNA (PMID 32525701)
- [sodium arsenate results in increased abundance of Arsenic] which results in decreased expression of GSDMC mRNA (PMID 32525701)
- MIR425 inhibits the reaction [[sodium arsenite results in increased abundance of Arsenic] which results in increased cleavage of GSDMD protein] (PMID 38056122)
- [sodium arsenite results in increased abundance of Arsenic] which results in increased cleavage of GSDMD protein (PMID 38056122)
- [sodium arsenite results in increased abundance of Arsenic] which results in increased expression of GSDMD protein (PMID 38056122)
- [[sodium arsenite results in increased abundance of Arsenic] co-treated with [manganese chloride results in increased abundance of Manganese]] results in increased expression of GSK3A mRNA (PMID 39836092)
- [sodium arsenite results in increased abundance of Arsenic] which results in increased expression of GSK3A mRNA (PMID 39836092)
- 2-(4-morpholinyl)-8-phenyl-4H-1-benzopyran-4-one inhibits the reaction [[sodium arsenite results in increased abundance of Arsenic] which results in increased phosphorylation of GSK3B protein] (PMID 39818140)
- GSK3B affects the susceptibility to [Fluorides co-treated with Arsenic] (PMID 30890376)
- [sodium arsenite results in increased abundance of Arsenic] which results in decreased expression of GSK3B mRNA (PMID 39836092)
- [sodium arsenite results in increased abundance of Arsenic] which results in increased phosphorylation of GSK3B protein (PMID 39818140)
- [[sodium arsenite results in increased abundance of Arsenic] co-treated with [manganese chloride results in increased abundance of Manganese]] results in decreased expression of GSN mRNA (PMID 39836092)
- [sodium arsenite results in increased abundance of Arsenic] which results in decreased expression of GSN mRNA (PMID 39836092)
- [arsenic trichloride results in increased abundance of Arsenic] which results in increased expression of GSR mRNA (PMID 35809665)
- [Arsenic Trioxide results in increased abundance of Arsenic] which results in increased expression of GSR mRNA (PMID 33434570)
- [Arsenic Trioxide results in increased abundance of Arsenic] which results in increased expression of GSR protein (PMID 33434570)
- [Cacodylic Acid results in increased abundance of Arsenic] which results in increased expression of GSR protein (PMID 33434570)
- [Copper co-treated with [arsenic trichloride results in increased abundance of Arsenic]] results in increased expression of GSR mRNA (PMID 35809665)
- [Palmitic Acid co-treated with Arsenic] results in increased expression of GSR mRNA (PMID 33736254)
- [sodium arsenate results in increased abundance of Arsenic] which results in increased expression of GSR mRNA (PMID 33434570)
- [sodium arsenate results in increased abundance of Arsenic] which results in increased expression of GSR protein (PMID 33434570)
- [[sodium arsenite results in increased abundance of Arsenic] co-treated with [manganese chloride results in increased abundance of Manganese]] results in increased expression of GSR mRNA (PMID 39836092)
- [sodium arsenite results in increased abundance of Arsenic] which results in increased expression of GSR mRNA (PMID 33434570, 39836092)
- [sodium arsenite results in increased abundance of Arsenic] which results in increased expression of GSR protein (PMID 33434570)
- [Arsenic results in increased expression of GSS protein] which results in increased chemical synthesis of Glutathione (PMID 18487201)
- [sodium arsenate results in increased abundance of Arsenic] which results in decreased expression of GSTA4 mRNA (PMID 32525701)
- [[sodium arsenite results in increased abundance of Arsenic] co-treated with [manganese chloride results in increased abundance of Manganese]] results in increased expression of GSTA4 mRNA (PMID 39836092)
- [sodium arsenite results in increased abundance of Arsenic] which results in decreased expression of GSTK1 mRNA (PMID 39836092)
- GSTM1 gene mutant form results in decreased susceptibility to Arsenic (PMID 16353154)
- GSTM1 gene polymorphism affects the metabolism of and affects the susceptibility to Arsenic (PMID 17365577)
- [GSTM1 gene polymorphism affects the metabolism of Arsenic] which affects the abundance of Cacodylic Acid (PMID 32650499)
- GSTM1 gene polymorphism affects the methylation of Arsenic (PMID 25876999)
- GSTM1 gene SNP affects the metabolism of Arsenic (PMID 27327299)
- GSTM1 gene SNP affects the susceptibility to Arsenic (PMID 31864032)
- GSTM1 polymorphism affects the metabolism of Arsenic (PMID 17365577)
- GSTM1 protein affects the susceptibility to Arsenic (PMID 18053222)
- [sodium arsenite results in increased abundance of Arsenic] which results in increased expression of GSTM3 mRNA (PMID 39836092)
- [Arsenic Trioxide results in increased abundance of Arsenic] which results in increased expression of GSTO1 mRNA (PMID 33434570)
- GSTO1 gene polymorphism affects the abundance of Arsenic metabolite (PMID 24239724)
- GSTO1 gene polymorphism affects the metabolism of and affects the susceptibility to Arsenic (PMID 14680363, 17548696)
- GSTO1 gene polymorphism affects the reaction [PNP gene polymorphism affects the susceptibility to Arsenic] (PMID 21605854)
- GSTO1 gene polymorphism affects the susceptibility to Arsenic (PMID 28436716)
- GSTO1 gene SNP affects the metabolism of and affects the abundance of Arsenic (PMID 32452228)
- GSTO1 gene SNP affects the metabolism of Arsenic (PMID 21094982, 27327299)
- GSTO1 gene SNP results in increased susceptibility to Arsenic (PMID 29323258)
- GSTO1 protein polymorphism results in decreased metabolism of Arsenic (PMID 15901998)
- GSTO1 protein results in increased metabolism of Arsenic (PMID 16638819, 18414634)
- [sodium arsenate results in increased abundance of Arsenic] which results in increased expression of GSTO1 mRNA (PMID 33434570)
- [sodium arsenite results in increased abundance of Arsenic] which results in increased expression of GSTO1 mRNA (PMID 33434570)
- [Arsenic Trioxide results in increased abundance of Arsenic] which results in increased expression of GSTO2 mRNA (PMID 33434570)
- [GSTO2 gene polymorphism affects the metabolism of Arsenic] which affects the abundance of Cacodylic Acid (PMID 32650499)
- GSTO2 gene polymorphism affects the reaction [PNP gene polymorphism affects the susceptibility to Arsenic] (PMID 21605854)
- GSTO2 gene polymorphism affects the susceptibility to Arsenic (PMID 20045512)
- GSTO2 gene SNP affects the metabolism of Arsenic (PMID 21094982)
- GSTO2 gene SNP affects the susceptibility to Arsenic (PMID 21094982)
- GSTO2 gene SNP results in increased susceptibility to Arsenic (PMID 29323258)
- GSTO2 protein results in increased metabolism of Arsenic (PMID 16638819, 18414634)
- [sodium arsenate results in increased abundance of Arsenic] which results in increased expression of GSTO2 mRNA (PMID 33434570)
- [sodium arsenite results in increased abundance of Arsenic] which results in increased expression of GSTO2 mRNA (PMID 33434570)
- GSTP1 gene affects the susceptibility to Arsenic (PMID 17284320)
- [GSTP1 gene polymorphism affects the metabolism of Arsenic] which affects the abundance of Arsenic (PMID 32650499)
- GSTP1 gene SNP affects the susceptibility to Arsenic (PMID 22306368)
- GSTT1 gene affects the susceptibility to Arsenic (PMID 17284320)
- [GSTT1 gene polymorphism affects the metabolism of Arsenic] which affects the abundance of Arsenic (PMID 32650499)
- [GSTT1 gene polymorphism affects the metabolism of Arsenic] which affects the abundance of Cacodylic Acid (PMID 32650499)
- [GSTT1 gene polymorphism affects the metabolism of Arsenic] which affects the abundance of monomethylarsonic acid (PMID 32650499)
- GSTT1 gene polymorphism affects the methylation of Arsenic (PMID 24511153, 25876999)
- GSTT1 gene polymorphism affects the susceptibility to Arsenic (PMID 16214926)
- GSTT1 gene SNP affects the metabolism of Arsenic (PMID 27327299)
- GSTT1 gene SNP affects the susceptibility to Arsenic (PMID 31864032)
- [[sodium arsenite results in increased abundance of Arsenic] co-treated with [manganese chloride results in increased abundance of Manganese]] results in increased expression of GTF2B mRNA (PMID 39836092)
- [sodium arsenite results in increased abundance of Arsenic] which results in increased expression of GTF2B mRNA (PMID 39836092)
- [[sodium arsenite results in increased abundance of Arsenic] co-treated with [manganese chloride results in increased abundance of Manganese]] results in increased expression of GTF2E1 mRNA (PMID 39836092)
- [sodium arsenite results in increased abundance of Arsenic] which results in increased expression of GTF2E1 mRNA (PMID 39836092)
- [sodium arsenite results in increased abundance of Arsenic] which results in increased expression of GTF2H3 mRNA (PMID 39836092)
- [sodium arsenite results in increased abundance of Arsenic] which results in decreased expression of GTF2H4 mRNA (PMID 39836092)
- [[sodium arsenite results in increased abundance of Arsenic] co-treated with [manganese chloride results in increased abundance of Manganese]] results in decreased expression of GTF2IRD1 mRNA (PMID 39836092)
- [sodium arsenite results in increased abundance of Arsenic] which results in decreased expression of GTF2IRD1 mRNA (PMID 39836092)
- [sodium arsenite results in increased abundance of Arsenic] which results in decreased expression of GTF3C2 mRNA (PMID 39836092)
- [[sodium arsenite results in increased abundance of Arsenic] co-treated with [manganese chloride results in increased abundance of Manganese]] results in increased expression of GTF3C3 mRNA (PMID 39836092)
- [sodium arsenite results in increased abundance of Arsenic] which results in increased expression of GTF3C3 mRNA (PMID 39836092)
- [sodium arsenite results in increased abundance of Arsenic] which results in decreased expression of GTF3C5 mRNA (PMID 39836092)
- [[sodium arsenite results in increased abundance of Arsenic] co-treated with [manganese chloride results in increased abundance of Manganese]] results in increased expression of GTF3C6 mRNA (PMID 39836092)
- [sodium arsenite results in increased abundance of Arsenic] which results in increased expression of GTF3C6 mRNA (PMID 39836092)
- [[sodium arsenite results in increased abundance of Arsenic] co-treated with [manganese chloride results in increased abundance of Manganese]] results in increased expression of GTPBP4 mRNA (PMID 39836092)
- [sodium arsenite results in increased abundance of Arsenic] which results in increased expression of GTPBP4 mRNA (PMID 39836092)
- [[sodium arsenite results in increased abundance of Arsenic] co-treated with [manganese chloride results in increased abundance of Manganese]] results in decreased expression of GTSE1 mRNA (PMID 39836092)
- [sodium arsenite results in increased abundance of Arsenic] which results in decreased expression of GTSE1 mRNA (PMID 39836092)
- [sodium arsenite results in increased abundance of Arsenic] which results in increased expression of GUK1 mRNA (PMID 39836092)
- [[sodium arsenite results in increased abundance of Arsenic] co-treated with [manganese chloride results in increased abundance of Manganese]] results in decreased expression of GULP1 mRNA (PMID 39836092)
- [sodium arsenite results in increased abundance of Arsenic] which results in decreased expression of GULP1 mRNA (PMID 39836092)
- [sodium arsenite results in increased abundance of Arsenic] which results in decreased expression of GUSB mRNA (PMID 39836092)
- [[sodium arsenite results in increased abundance of Arsenic] co-treated with [manganese chloride results in increased abundance of Manganese]] results in decreased expression of GUSBP2 mRNA (PMID 39836092)
- [[sodium arsenite results in increased abundance of Arsenic] co-treated with [manganese chloride results in increased abundance of Manganese]] results in decreased expression of GXYLT2 mRNA (PMID 39836092)
- [sodium arsenite results in increased abundance of Arsenic] which results in decreased expression of GXYLT2 mRNA (PMID 39836092)
- [[sodium arsenite results in increased abundance of Arsenic] co-treated with [manganese chloride results in increased abundance of Manganese]] results in decreased expression of GYG2 mRNA (PMID 39836092)
- [sodium arsenite results in increased abundance of Arsenic] which results in decreased expression of GYG2 mRNA (PMID 39836092)
- [sodium arsenite results in increased abundance of Arsenic] which results in decreased expression of GYPC mRNA (PMID 39836092)
- [[sodium arsenite results in increased abundance of Arsenic] co-treated with [manganese chloride results in increased abundance of Manganese]] results in increased expression of GYS1 mRNA (PMID 39836092)
